The Pore-forming Porcine Reproductive and Respiratory Syndrome Virus Viroporin (PRRSV) Family (TC 1.A.116)
============================================================

Transporter Classification Database family. Class 1: Channels/Pores; subclass 1.A: α-Type Channels.

The Pore-forming Porcine Reproductive and Respiratory Syndrome Virus Viroporin (PRRSV) Family The small envelope (E) protein of porcine reproductive and respiratory syndrome virus (PRRSV) is a hydrophobic 73 amino acid protein encoded in the internal open reading frame (ORF) of the bicistronic mRNA2. E gene expression was blocked in a full-length infectious clone by mutating the ATG translational initiation codon to GTG, such that the full-length mutant genomic clone was unable to synthesize the E protein (Lee and Yoo 2006). An E gene knocked-out genomic clone showed the absence of virus infectivity. The E protein is essential for PRRSV infection but dispensable for virion assembly. Electron microscopy suggested that the P129-DeltaE virions assembled in the absence of E had a similar appearance to the wild-type particles. E protein-negative, non-infectious P129-DeltaE virus particles were able to enter cells, but further steps of replication were interrupted. The entry of PRRSV had been suggested to be via receptor-mediated endocytosis, and lysomotropic basic compounds and known ion-channel blocking agents both inhibited PRRSV replication effectively during the uncoating process. The expression of E protein in E. coli arrested growth and increased membrane permeability. Cross-linking experiments in cells infected with PRRSV or transfected with E gene showed that the E protein was able to form homo-oligomers. Thus, the PRRSV E protein is likely an ion-channel protein embedded in the viral envelope that facilitates uncoating of the virus and releases of the genome into the cell cytoplasm (Lee and Yoo 2006).